Pathway figure: Epigenetics and the Evolution of Darwin’s Finches
Paper: Epigenetics and the Evolution of Darwin’s Finches. Michael K. Skinner, et al. Genome Biol Evol. 2014 Aug;6(8):1972-1989. PMC4159007, F9
Automatic matches of the figure's words to Homo sapiens gene names (unchecked): MITF, CTNNB1, DCT

Caption: Epimutation-associated genes and correlated melanogenesis pathway. The genes having associated epimutations in the signaling pathway presented for the different species are identified as FUL (purple), SCA (green), PAR (blue), and CRA (red) colored boxed genes.
